Organism: Treponema denticola (strain ATCC 35405 / DSM 14222 / CIP 103919 / JCM 8153 / KCTC 15104)

Sub-pathway: protein N(6)-(lipoyl)lysine from octanoyl-[acyl-carrier-protein]
Step 2 of 2: Lipoyl synthase, gene lipA (TDE_1575), UniProt P61199, EC 2.8.1.8
  [[Fe-S] cluster scaffold protein carrying a second [4Fe-4S](2+) cluster] + N(6)-octanoyl-L-lysyl-[protein] + 2 oxidized [2Fe-2S]-[ferredoxin] + 2 S-adenosyl-L-methionine + 4 H(+) = [[Fe-S] cluster scaffold protein] + N(6)-[(R)-dihydrolipoyl]-L-lysyl-[protein] + 4 Fe(3+) + 2 hydrogen sulfide + 2 5'-deoxyadenosine + 2 L-methionine + 2 reduced [2Fe-2S]-[ferredoxin] [RHEA:16585]
  Cofactors: [4Fe-4S] cluster
  Location: Cytoplasm
  Function: Catalyzes the radical-mediated insertion of two sulfur atoms into the C-6 and C-8 positions of the octanoyl moiety bound to the lipoyl domains of lipoate-dependent enzymes, thereby converting the octanoylated domains into lipoylated derivatives.
  Evidence for the pathway: by sequence model

Pathway: protein lipoylation via endogenous pathway (protein modification) in Treponema denticola (strain ATCC 35405 / DSM 14222 / CIP 103919 / JCM 8153 / KCTC 15104).
